Butanoate metabolism in Corynebacterium striatum
Subsystem of iCstr1054FB23 (BioModels MODEL2304270001), a genome-scale metabolic model of Corynebacterium striatum. It holds 14 reactions and 22 genes.

reaction | equation | compartment | EC | gene rule | PMID
4-aminobutyrate transaminase | 4-Aminobutanoate + 2-Oxoglutarate → L-Glutamate + Succinic semialdehyde | default | 2.6.1.19 | I6I11_12845 | -
Succinate-semialdehyde dehydrogenase (NAD) | H2O + NAD+ + Succinic semialdehyde → 2 H+ + NADH + Succinate | default | 1.2.1.16, 1.2.1.24 | I6I11_08940 or I6I11_12850 or I6I11_12860 or I6I11_00815 | -
Succinyl-CoA:acetate CoA transferase | Acetate + Succinyl-CoA ⇌ Acetyl-CoA + Succinate | default | 2.8.3.18 | I6I11_06610 | -
Acetyl-CoA C-acetyltransferase | 2 Acetyl-CoA ⇌ Acetoacetyl-CoA + CoA | default | 2.3.1.9 | I6I11_08690 or I6I11_12565 or I6I11_00340 | -
3-hydroxyacyl-CoA dehydrogenase (acetoacetyl-CoA) | Acetoacetyl-CoA + H+ + NADH ⇌ (S)-3-Hydroxybutanoyl-CoA + NAD+ | default | 1.1.1.35 | I6I11_08700 or I6I11_00375 | -
3-hydroxyacyl-CoA dehydratase (3-hydroxybutanoyl-CoA) | (S)-3-Hydroxybutanoyl-CoA ⇌ Crotonoyl-CoA + H2O | default | 4.2.1.150, 4.2.1.17, 4.2.1.55 | I6I11_08685 or I6I11_08695 or I6I11_00350 | -
Vinylacetyl-CoA Delta-isomerase | Vinylacetyl-CoA ⇌ Crotonoyl-CoA | default | 5.3.3.3 | - | -
3-hydroxyacyl-CoA dehydrogenase (acetoacetyl-CoA) | (S)-3-Hydroxybutanoyl-CoA + NAD+ → Acetoacetyl-CoA + H+ + NADH | default | 1.1.1.35 | I6I11_08700 or I6I11_00375 | -
Succinate-semialdehyde dehydrogenase (NADP) | H2O + NADP+ + Succinic semialdehyde → 2 H+ + NADPH + Succinate | default | 1.2.1.16, 1.2.1.79 | I6I11_08940 or I6I11_09890 or I6I11_12850 or I6I11_12860 or I6I11_00815 | -
Succinyl-coA reductase (NADPH) | H+ + NADPH + Succinyl-CoA ⇌ CoA + NADP+ + Succinic semialdehyde | default | 1.2.1.76 | I6I11_08940 | -
Acetolactate synthase | H+ + 2 Pyruvate → (S)-2-Acetolactate + CO2 | default | 2.2.1.6 | I6I11_12895 or (I6I11_01720 and I6I11_01725) | -
Acetolactate decarboxylase | (S)-2-Acetolactate + H+ → R Acetoin + CO2 | default | 4.1.1.5 | I6I11_12455 | -
Acetoin dehydrogenase | R Acetoin + NAD+ → Diacetyl + H+ + NADH | default | 1.1.1.303 | I6I11_10655 | -
Pyruvate formate lyase | CoA + Pyruvate → Acetyl-CoA + Formate | default | 2.3.1.54 | I6I11_06275 or I6I11_06285 or (I6I11_06275 and I6I11_06285) | -